Pathway figure: The PdfR signaling pathway
Paper: Pigment-Dispersing Factor Signaling and Circadian Rhythms in Insect Locomotor Activity. Orie T. Shafer, et al. Curr Opin Insect Sci. 2014 Jul 1;1:73-80. PMC4224320, F2

Caption: A schematic representation of the PdfR signaling pathway. PdfR signals through Gαs and activates distinct adenylyl cyclases (ACs) in different classes of PdfR-expressing clock neurons. The action of PdfR is opposed by the phosphodiesterase Dunce (DNC), the abundance of which is regulated by GW182, a protein essential for microRNA-mediated gene silencing. Increases of cAMP levels stimulate protein kinase A (PKA), which leads to the stabilization of PERIOD (PER) protein, thereby adjusting the molecular clock. Please see section 1.6 for a full description.
